UDP-glucuronosyltransferase 1-9 (UGT1A9, UniProt O60656)

Organism: Homo sapiens
EC: 2.4.1.17

Reactions catalysed:
Acetaminophen + Uridine diphosphate glucuronic acid => Acetaminophen glucuronide + Uridine 5'-diphosphate

Function:
UDPGT is of major importance in the conjugation and subsequent elimination of potentially toxic xenobiotics and endogenous compounds. This isoform has specificity for phenols.